TDA11 (SGD:S000001202)
Organism: Saccharomyces cerevisiae S288C
Type: Gene Ontology causal activity model

Annotated activities:
- TDA11 has no recorded molecular function [no data found: GO_REF:0000015]
- TDA11 has no recorded biological process [no data found: GO_REF:0000015]
Other statements:
- TDA11 (located in cytoplasm) [high throughput direct assay: PMID 14562095]